# Daptomycin
KEGG compound C12013

Properties:
Formula: C72H101N17O26
Exact mass: 1619.7104
Mol weight: 1620.67
Sequence: 0 FA  1 Trp  2 D-Asn  3 Asp  4 Thr  5 Gly  6 Orn  7 Asp  8 D-Ala 9 Asp  10 Gly  11 D-Ser  12 threo-Glu  13 Kyn (Cyclization: 4-13)
Type: NRP
Organism: Streptomyces roseosporus
Gene: 1-5 dptA [UP:Q50E74]; 6-11 dptBC [UP:Q50E73]; 12-13 dptD [UP:Q50EC8]

Comment:
FA = decanonyl
12 threo-Glu is modified by L-threo-3-methyl. (i.e. L-threo-3-Methylglutamic acid, 3mGlu)
Same as: D01080

Cross-references:
CAS: 103060-53-3
PubChem: 14171
NIKKAJI: J359.001A
